Organism: Bordetella pertussis (strain Tohama I / ATCC BAA-589 / NCTC 13251)

Member: Alcaligin biosynthesis enzyme, gene alcA (BP2456), UniProt P65199, EC 1.-.-.-
  Cofactors: FAD

Pathway: alcaligin biosynthesis (siderophore biosynthesis) in Bordetella pertussis (strain Tohama I / ATCC BAA-589 / NCTC 13251).
